CD33 (Homo sapiens): relations recorded in Comparative Toxicogenomics Database
This database curates links between chemicals and genes. Its gene-to-gene pairs are inferred by rule, often only because both genes are linked to the same chemical, so the cited papers may not show a direct effect.

CD33 has its expression controlled by ARHGDIB [PMID 36793247]; CSF3 [PMID 12627849].
CD33 is affected by Tanshinone I [PMID 16009009]; aflatoxin B1 [PMID 27153756]; all-trans-retinoic acid [PMID 12627849]; aripiprazole [PMID 31476115]; benzo[a]pyrene [PMID 27901495]; bisphenol A [PMID 36232920]; carcinogenic agent [PMID 22269147]; chlorpyrifos [PMID 23994500]; diallyl disulfide [PMID 36793247]; hydrogen peroxide [PMID 18951874]; mutagen [PMID 22269147]; nickel atom [PMID 24768652, 25583101]; ozone [PMID 31476115]; propanal [PMID 26079696]; temozolomide [PMID 31758290]; theophylline [PMID 18951874].